MNXR169062: reaction in the MetaNetX namespace

Reaction: CMP (MNXM1103302) + a ganglioside GD1c (d18:1(4E)) (MNXM1108333) = CMP-N-acetyl-beta-neuraminate (MNXM1103953) + a ganglioside GM1b (d18:1(4E)) (MNXM1104486)
Not balanced or not checked.

The same reaction in each source database:
- Rhea 47576: a ganglioside GM1b (d18:1(4E)) + CMP-N-acetyl-beta-neuraminate = a ganglioside GD1c (d18:1(4E)) + CMP + H(+)
